EC 3.1.3.2: acid phosphatase (BRENDA) (part 5 of 16)
KM in Bos taurus: 0.012 mM for DL-phosphotyrosine (pH 7) [Lau 1987a]; 0.014 mM for p-nitrophenyl phosphate (pH 7) [Lau 1987a]; 0.064 mM for p-nitrophenyl phosphate (pH 8) [Lau 1987a]; 0.083 mM for DL-phosphotyrosine (pH 8) [Lau 1987a]; 0.44 mM for p-nitrophenyl phosphate (pH 9) [Lau 1987a]; 0.45 mM for DL-phosphotyrosine (pH 8) [Lau 1987a]; 1.37 mM for DL-phosphotyrosine (pH 9) [Lau 1987a]; 1.71 mM for p-nitrophenyl phosphate (in presence of 5 mM MgSO4) [Prus 1983]; 0.75 mM for p-nitrophenyl phosphate [Hollander 1971, Heinrikson 1969]; 0.81 mM for p-nitrophenyl phosphate (pH 4.8) [Andrews 1973]; 1.02 mM for diphosphate (pH 4.8) [Andrews 1973]; 3.2 mM for p-nitrophenyl phosphate (pH 5.6) [Andrews 1973]; 3.64 mM for casein (pH 5.6) [Andrews 1973]; 0.07 mM for p-nitrophenyl phosphate [Chaimovich 1970]; 0.075 mM for p-nitrophenyl phosphate [Chaimovich 1970]; 1 mM for alpha-glycerophosphate [Chaimovich 1970]; 1.4 mM for o-nitrophenyl phosphate [Chaimovich 1970]
Specific activity in Bos taurus: 8.15 µmol/min/mg [Lau 1987a, Lau 1987b]; 100 µmol/min/mg [Lawrence 1981]; 30.2 µmol/min/mg [Andrews 1976]; 52 µmol/min/mg [Heinrikson 1969]
Localisation in Bos taurus: microtubule [Prus 1983]
Source tissue in Bos taurus: bone [Lau 1987a]; bone (cortical bone matrix) [Lau 1987b]; brain [Prus 1983, Chaimovich 1970]; seminal plasma [Prus 1983]; liver [Lawrence 1981, Hollander 1971, Heinrikson 1969]; milk [Andrews 1976, Andrews 1973]; serum [Hollander 1971]; spleen [Hollander 1971, Pinkse 1999, Vincent 1992]; celiac ganglion [Aminova 2017]; neuron [Aminova 2017]; stellate ganglion [Aminova 2017]
Post-translational modification in Bos taurus: glycoprotein (the charge heterogeneity of isoenzymes might be a result of varying degrees of glycosylation) [Lau 1987b]; glycoprotein (contains 2 mol galactose, 2 mol mannose and 4 mol glucosamine per mol of enzyme) [Andrews 1976]
Subunits in Bos taurus: monomer (1 * 32500, SDS-PAGE) [Lau 1987a, Lau 1987b]; monomer (1 * 16100, SDS-PAGE) [Lawrence 1981]
Molecular weight in Bos taurus: 32500 Da (1 * 32500, SDS-PAGE) [Lau 1987a, Lau 1987b]; 34600 Da (gel filtration) [Lau 1987a, Lau 1987b]; 14400 Da (gel filtration) [Lawrence 1981]; 16100 Da (1 * 16100, SDS-PAGE) [Lawrence 1981]; 41500 Da (gel filtration) [Andrews 1976]; 16590 Da (equilibrium sedimentation) [Hollander 1971, Heinrikson 1969]; 42000 Da (gel filtration) [Andrews 1973]
pH optimum in Bos taurus: 5.5 (hydrolysis of p-nitrophenyl phosphate) [Lau 1987a, Lau 1987b]; 7 (hydrolysis of nucleoside triphosphate, nucleoside diphosphate, phosphotyrosine and phosphoryltyrosyl histone) [Lau 1987b]; 5.5 [Hollander 1971, Heinrikson 1969]; 4.9 [Andrews 1973]; 4.8-5.8 [Chaimovich 1970]
pH range in Bos taurus: 4-6 (pH 4.0: about 55% of maximal activity, pH 6.0: about 40% of maximal activity) [Andrews 1973]; 5-6 (pH 5.0: about 65% of maximal activity, pH 6.0: about 75% of maximal activity) [Heinrikson 1969]
Temperature optimum in Bos taurus: 37 °C [Prus 1983]
pH stability in Bos taurus: 3 (10 min, 90% loss of activity) [Lawrence 1981]; 4 (10 min, 40% loss of activity) [Lawrence 1981]; 5 (stable above) [Lawrence 1981]; 3.9-6.8 (37°C, 10 min, stable) [Chaimovich 1970]; 5-7 (60 h, 50% loss of activity) [Heinrikson 1969]
Thermal stability in Bos taurus: 75 °C (30 min, slight inactivation) [Lau 1987a]; 90 °C (rapid and irreversible inactivation) [Lau 1987a]; 37 °C (10 min, pH 3.9-6.8, stable) [Chaimovich 1970]
Stability in Bos taurus: phosphate and EDTA stabilize [Heinrikson 1969]
Oxidation stability in Bos taurus: photoinactivation in presence of rose bengal [Lawrence 1981]
Purification in Bos taurus: acid phosphatase III [Heinrikson 1969]

Protein in Ipomoea batatas: studied in [Kawabe 1984, Sugiura 1981, Sugawara 1981, Alfani 1982, Kusudo 2003, Yamato 2004]; sweet potato [Valizadeh 2004]; pap (Q9ZS50) (isozyme 3) [Waratrujiwong 2006]; PAP1 (Q9SE00) (cv. Golden) [Schenk 2005]
Reaction and mechanism in Ipomoea batatas: a phosphate monoester + H2O = an alcohol + phosphate (active site structure analysis, substrate binding, H295 and E365 are involved in substrate orientation and stabilization of the transition state, oxygen binding and bridging at the metal ion center, overview, reaction mechanism) [Schenk 2005]
Substrates and products in Ipomoea batatas: 5'-AMP + H2O -> adenosine + phosphate [Kawabe 1984]; ATP + H2O -> ADP + phosphate [Kawabe 1984]; NADP+ + H2O -> NAD+ + phosphate [Kawabe 1984, Kusudo 2003]; O-phosphoserine + H2O -> Ser + phosphate [Kawabe 1984]; phenyl phosphate + H2O -> phenol + phosphate [Kawabe 1984]; phosphothreonine + H2O -> Thr + phosphate [Kawabe 1984]; 2'-AMP + H2O -> adenosine + phosphate (6% of the activity with p-nitrophenyl phosphate) [Sugiura 1981]; 2-glycerophosphate + H2O -> glycerol + phosphate (69% of the activity with p-nitrophenyl phosphate) [Sugiura 1981]; 3'-AMP + H2O -> adenosine + phosphate (60% of the activity with p-nitrophenyl phosphate) [Sugiura 1981]; 5'-ADP + H2O -> AMP + phosphate (15% of the activity with p-nitrophenyl phosphate) [Sugiura 1981]; 5'-AMP + H2O -> adenosine + phosphate (3% of the activity with p-nitrophenyl phosphate) [Sugiura 1981]; alpha-glycerophosphate + H2O -> glycerol + phosphate (48% of the activity with p-nitrophenyl phosphate) [Sugiura 1981]; AMP + H2O -> adenosine + phosphate [Sugiura 1981, Kusudo 2003]; ATP + H2O -> ADP + phosphate (38% of the activity with p-nitrophenyl phosphate) [Sugiura 1981]; D-fructose 1,6-diphosphate + H2O -> ? (69% of the activity with p-nitrophenyl phosphate) [Sugiura 1981]; D-fructose 6-phosphate + H2O -> D-fructose + phosphate (29% of the activity with p-nitrophenyl phosphate) [Sugiura 1981]; D-ribose 5-phosphate + H2O -> D-ribose + phosphate (25% of the activity with p-nitrophenyl phosphate) [Sugiura 1981]; diphosphate + H2O -> 2 phosphate (93% of the activity with p-nitrophenyl phosphate) [Sugiura 1981]; FMN + H2O -> ? (35% of the activity with p-nitrophenyl phosphate) [Sugiura 1981]; Glucose 6-phosphate + H2O -> Glucose + phosphate (33% of the activity with p-nitrophenyl phosphate) [Sugiura 1981]; NADP+ + H2O -> NAD+ + phosphate (68% of the activity with p-nitrophenyl phosphate) [Sugiura 1981]; p-nitrophenyl phosphate + H2O -> p-nitrophenol + phosphate [Sugiura 1981, Sugawara 1981, Alfani 1982, Kusudo 2003]; substrate specificity of the 6 cell wall isoenzymes: isoenzyme PI-III has the lowest specificity among the six isoenzymes [Sugawara 1981]; ATP + H2O -> ? [Kusudo 2003]; D-fructose 6-phosphate + H2O -> D-fructose + phosphate [Kusudo 2003]; D-glucose 6-phosphate + H2O -> D-glucose + phosphate [Kusudo 2003]; D-sucrose 6-phosphate + H2O -> D-sucrose + phosphate [Kusudo 2003]; 4-nitrophenyl phosphate + H2O -> 4-nitrophenol + phosphate [Valizadeh 2004, Yamato 2004]
Substrates and products in Ipomoea batatas: phospho-L-tyrosine + H2O -> L-tyrosine + phosphate [Valizadeh 2004]
Metals and ions in Ipomoea batatas: Fe3+ (can substitute Mn3+ in the native enzyme) [Kawabe 1984]; Mn3+ (Mn3+ may play an important role on effective binding of phosphate and acceleration of hydrolysis of phosphomonoesters at pH 4-6) [Kawabe 1984]; Mn3+ (enzyme contains one atom of Mn(III) per 110000 Da enzyme) [Sugiura 1981]; Fe3+ (isozyme 3 contains a diiron metal center in contrast to isozymes 1 and 2 which contain Fe(III)-Mn(II) centers, analysis of prosthetic metal ions/groups) [Waratrujiwong 2006]; Fe3+ (phosphate forms an unusual tripodal complex with the Fe(III)-Mn(II) center, structure, oxygen binding and bridging at the metal ion center) [Schenk 2005]; Mn2+ (strictly required, phosphate forms an unusual tripodal complex with the Fe(III)-Mn(II) center, structure, oxygen binding and bridging at the metal ion center) [Schenk 2005]; phosphate (forms an unusual tripodal complex with the Fe(III)-Mn(II) center, structure) [Schenk 2005]
Activators (+) in Ipomoea batatas: immobilization of the purified enzyme on glutaraldehyde-activated aminopropyl controlled-pore glass activates the enzyme [Yamato 2004]; L-ascorbic acid (activates) [Waratrujiwong 2006]
Inhibitors (-) in Ipomoea batatas: EDTA [Kawabe 1984]; F- [Kawabe 1984, Sugiura 1981]; nitrilotriacetic acid [Kawabe 1984]; Acetylacetone [Sugiura 1981]; AsO43- [Sugiura 1981]; Bromosuccinimide [Sugiura 1981]; Cu2+ [Sugiura 1981]; Hg2+ [Sugiura 1981]; MoO42- [Sugiura 1981]; PCMB [Sugiura 1981]; phosphate [Sugiura 1981]; Pyridine [Sugiura 1981]; Zn2+ [Sugiura 1981, Waratrujiwong 2006]; 4'-O-(2-fluoromalonyl)-L-tyrosine-containing peptides (inhibitory potency, overview) [Valizadeh 2004]; 4'-O-(2-malonyl)-L-tyrosine-containing peptides (inhibitory potency, overview) [Valizadeh 2004]; inhibitor-enzyme interaction [Valizadeh 2004]; phospho-L-tyrosine peptide analogues (inhibitory potency of several Fmoc-O,O-tert-butyl phospho-L-tyrosine analogue peptides, overview) [Valizadeh 2004]; Cu2+ (soluble enzyme) [Yamato 2004]; Mn2+ [Waratrujiwong 2006]; phosphate (competitive, moderate to weak bonding interactions to the enzyme) [Schenk 2005]
Ki in Ipomoea batatas: 0.028 mM for phosphate (pH 7.0) [Schenk 2005]; 0.196 mM for phosphate (pH 3.5) [Schenk 2005]; 0.31 mM for phosphate (pH 4.9) [Schenk 2005]
KM in Ipomoea batatas: pH-dependence of Km-values of Mn(III)-acid phosphatase and Fe(III)substituted acid phosphatase with p-nitrophenyl phosphate [Kawabe 1984]; 0.049 mM for p-nitrophenyl phosphate (pH 4.4, Mn(III)-acid phosphatase) [Kawabe 1984]; 0.077 mM for p-nitrophenyl phosphate (pH 4.4, Fe(III)-substituted acid phosphatase) [Kawabe 1984]; 0.089 mM for ATP (isoenzyme PI-II) [Sugawara 1981]; 0.18 mM for ATP (isoenzyme PI-III) [Sugawara 1981]; 0.235 mM for ATP (isoenzyme PII-I and PIII-I) [Sugawara 1981]; 0.5 mM for p-nitrophenyl phosphate (isoenzyme PI-II and PI-III) [Sugawara 1981]; 0.71 mM for p-nitrophenyl phosphate (isoenzyme PII and PIII-I) [Sugawara 1981]; kinetics [Valizadeh 2004]
kcat in Ipomoea batatas: 35 s-1 for D-sucrose 6-phosphate (pH 5.6) [Kusudo 2003]; 45 s-1 for AMP (pH 5.6) [Kusudo 2003]; 50 s-1 for AMP (pH 5.6) [Kusudo 2003]; 155 s-1 for ATP (pH 5.6) [Kusudo 2003]; 171 s-1 for D-fructose 6-phosphate (pH 5.6) [Kusudo 2003]; 218 s-1 for D-glucose 6-phosphate (pH 5.6) [Kusudo 2003]; 295 s-1 for NADP (pH 5.6) [Kusudo 2003]; 531 s-1 for p-nitrophenyl phosphate (pH 5.6) [Kusudo 2003]; maximal turnover at neutral pH [Schenk 2005]
Specific activity in Ipomoea batatas: 321.8 µmol/min/mg (purified recombinant wild-type enzyme) [Waratrujiwong 2006]; 545 µmol/min/mg (purified recombinant wild-type enzyme in presence of L-ascorbic acid at 10 mM) [Waratrujiwong 2006]
Localisation in Ipomoea batatas: cell wall (6 isoenzymes) [Sugawara 1981]
Source tissue in Ipomoea batatas: tuber [Kawabe 1984, Sugiura 1981, Sugawara 1981]; commercial preparation (purified enzyme) [Yamato 2004]
Variants in Ipomoea batatas: Y291A (site-directed mutagenesis of an substrate binding ssite residue to the correspondent residue of isozyme 1, the mutant shows decreased activity compared to the wild-type isozyme 3) [Waratrujiwong 2006]; Y291H (site-directed mutagenesis of an substrate binding ssite residue to the correspondent residue of isozyme 1, the mutant shows increased activity compared to the wild-type isozyme 3) [Waratrujiwong 2006]
Subunits in Ipomoea batatas: dimer (2 * 55000, SDS-PAGE) [Sugiura 1981]; dimer (2 * 60000, SDS-PAGE) [Kusudo 2003]; dimer (2 * 55000, isozyme 3, SDS-PAGE) [Waratrujiwong 2006]
Molecular weight in Ipomoea batatas: 55000 Da (2 * 55000, SDS-PAGE) [Sugiura 1981]; 110000 Da (gel filtration) [Sugiura 1981]; 250000 Da (isoenzyme PI-III and PIII-I, gel filtration) [Sugawara 1981]; 320000 Da (isoenzyme PI-I and PI-II, gel filtration) [Sugawara 1981]; 400000 Da (isoenzyme PII-I, gel filtration) [Sugawara 1981]; 60000 Da (2 * 60000, SDS-PAGE) [Kusudo 2003]; 120000 Da (gel filtration) [Kusudo 2003]; 55000 Da (2 * 55000, isozyme 3, SDS-PAGE) [Waratrujiwong 2006]; 110000 Da (isozyme 3, gel filtration) [Waratrujiwong 2006]
pH optimum in Ipomoea batatas: 4.5-5.5 (isoenzyme PII-II) [Sugiura 1981]; 5.5 [Sugiura 1981]; 5.8 [Sugiura 1981]; 5 (isoenzyme PI-II) [Sugawara 1981]; 5-5.5 (isoenzyme PII-I) [Sugawara 1981]; 5-6 (isoenzyme PI-III) [Sugawara 1981]; 5.5 (isoenzyme PIII-I) [Sugawara 1981]; 5.6 (assay at) [Yamato 2004]; 6 [Waratrujiwong 2006]; forms a micro-oxo-bridge at pH 4.9, maximal turnover at neutral pH [Schenk 2005]; 4.5 (maximal catalytic efficiency) [Schenk 2005]
pH range in Ipomoea batatas: 3-8.5 (activity range) [Schenk 2005]
Temperature optimum in Ipomoea batatas: 45-55 °C (isoenzyme PI-II and PII-I) [Sugiura 1981]; 45-50 °C (isoenzyme PI-I) [Sugiura 1981]; 45-60 °C (isoenzyme PII-II) [Sugiura 1981]; 50-60 °C (isoenzyme PI-III and PIII-I) [Sugiura 1981]; 40 °C (assay at) [Yamato 2004]; 37 °C (assay at) [Waratrujiwong 2006]
Thermal stability in Ipomoea batatas: 25-30 °C (30 min, stable up to) [Sugawara 1981]
Stability in Ipomoea batatas: the cogelled enzyme is mechanically stable over a wide range of temperature [Alfani 1982]
Crystal structure in Ipomoea batatas: purified enzyme, 22 mg/ml protein in 0.1 M acetate, pH 4.9, mixed with well solution containing 0.1 M citric acid, pH 3.5-4.0, 7.5% PEG 6000, 10% isopropanol, 50 mM phosphate, and 10% glycerol, 4°C, cryoprotection by increase of glycerol concentration to 20%, X-ray diffraction structure determination and analysis at 2.5 A resolution [Schenk 2005]
Cloning in Ipomoea batatas: subcloning in Escherichia coli, expression of wild-type and mutant isozyme 3 in Spodoptera frugiperda Sf9 cells using the baculovirus infection system [Waratrujiwong 2006]
Purification in Ipomoea batatas: to over 95% purity [Valizadeh 2004, Schenk 2005]; recombinant isozyme 3 199fold from Sf9 insect cells in two steps by QBB-resin and hydrophobic interaction chromatography [Waratrujiwong 2006]
Application in Ipomoea batatas: biotechnology (immobilization of the purified enzyme on glutaraldehyde-activated aminopropyl controlled-pore glass activates the enzyme, assay automatization, system evaluation, overview) [Yamato 2004]
Names used in Ipomoea batatas: PAP1 [Kusudo 2003]; purple acid phosphatase [Kusudo 2003, Valizadeh 2004, Waratrujiwong 2006, Schenk 2005]; orthophosphoric monoester phosphohydrolase (acid optimum) [Yamato 2004]; PAP [Waratrujiwong 2006, Schenk 2005]; the enzyme belongs to the family of binuclear metalloenzymes [Schenk 2005]

Protein in Arachis hypogaea: studied in [Srivastava 1995, Gonnety 2006]
Substrates and products in Arachis hypogaea: 1-naphthyl phosphate + H2O -> 1-naphthol + phosphate (30% of the activity with p-nitrophenyl phosphate) [Srivastava 1995]; 2-glycerophosphate + H2O -> glycerol + phosphate (40% of the activity with p-nitrophenyl phosphate) [Srivastava 1995]; 2-naphthyl phosphate + H2O -> 2-naphthol + phosphate (85% of the activity with p-nitrophenyl phosphate) [Srivastava 1995]; o-carboxyphenyl phosphoric acid + H2O -> o-carboxyphenol + phosphate (22% of the activity with p-nitrophenyl phosphate) [Srivastava 1995]; p-nitrophenyl phosphate + H2O -> p-nitrophenol + phosphate [Srivastava 1995]; phenolphthalein monophosphate + H2O -> phenolphthalein + phosphate (23% of the activity with p-nitrophenyl phosphate) [Srivastava 1995]; adenosine-2',3'-cyclomonophosphate + H2O -> ? (63% activity compared to p-nitrophenyl phosphate) [Gonnety 2006]; adenosine-2',3'-cyclomonophosphate + H2O -> ? (9% activity compared to p-nitrophenyl phosphate) [Gonnety 2006]; ADP + H2O -> AMP + phosphate (100.2% activity compared to p-nitrophenyl phosphate) [Gonnety 2006]; ADP + H2O -> AMP + phosphate (103.4% activity compared to p-nitrophenyl phosphate) [Gonnety 2006]; ADP + H2O -> AMP + phosphate (81.5% activity compared to p-nitrophenyl phosphate) [Gonnety 2006]; AMP + H2O -> adenosine + phosphate (25.2% activity compared to p-nitrophenyl phosphate) [Gonnety 2006]; AMP + H2O -> adenosine + phosphate (25.5% activity compared to p-nitrophenyl phosphate) [Gonnety 2006]; AMP + H2O -> adenosine + phosphate (51.5% activity compared to p-nitrophenyl phosphate) [Gonnety 2006]; ATP + H2O -> ADP + phosphate (116.7% activity compared to p-nitrophenyl phosphate) [Gonnety 2006]; ATP + H2O -> ADP + phosphate (76.9% activity compared to p-nitrophenyl phosphate) [Gonnety 2006]; ATP + H2O -> ADP + phosphate (80.7% activity compared to p-nitrophenyl phosphate) [Gonnety 2006]; D-galactose 1-phosphate + H2O -> D-galactose + phosphate (44.7% activity compared to p-nitrophenyl phosphate) [Gonnety 2006]; D-galactose 1-phosphate + H2O -> D-galactose + phosphate (8.8% activity compared to p-nitrophenyl phosphate) [Gonnety 2006]; D-glucose 1-phosphate + H2O -> D-glucose + phosphate (21.4% activity compared to p-nitrophenyl phosphate) [Gonnety 2006]; D-glucose 6-phosphate + H2O -> D-glucose + phosphate (30.4% activity compared to p-nitrophenyl phosphate) [Gonnety 2006]; diphosphate + H2O -> 2 phosphate (56.1% activity compared to p-nitrophenyl phosphate) [Gonnety 2006]; diphosphate + H2O -> 2 phosphate (66.35% activity compared to p-nitrophenyl phosphate) [Gonnety 2006]
Substrates and products in Arachis hypogaea: no activity with adenosine-2',3'-cyclomonophosphate, D-glucose 1-phosphate, and D-glucose 6-phosphate [Gonnety 2006]; no activity with D-glucose 1-phosphate, D-glucose 6-phosphate, and sodium phytate [Gonnety 2006]; no activity with uridyl-5'-phosphogalactose, D-galactose 1-phosphate, and sodium phytate [Gonnety 2006]; NAD+ + H2O -> ? (15.4% activity compared to p-nitrophenyl phosphate) [Gonnety 2006]; NAD+ + H2O -> ? (16.5% activity compared to p-nitrophenyl phosphate) [Gonnety 2006]; NAD+ + H2O -> ? (26.6% activity compared to p-nitrophenyl phosphate) [Gonnety 2006]; NADP+ + H2O -> NAD+ + phosphate (28% activity compared to p-nitrophenyl phosphate) [Gonnety 2006]; NADP+ + H2O -> NAD+ + phosphate (36% activity compared to p-nitrophenyl phosphate) [Gonnety 2006]; NADP+ + H2O -> NAD+ + phosphate (61.7% activity compared to p-nitrophenyl phosphate) [Gonnety 2006]; p-nitrophenyl phosphate + H2O -> p-nitrophenol + phosphate (100% activity) [Gonnety 2006]; phenylphosphate + H2O -> phenol + phosphate (85.2% activity compared to p-nitrophenyl phosphate) [Gonnety 2006]; phenylphosphate + H2O -> phenol + phosphate (89% activity compared to p-nitrophenyl phosphate) [Gonnety 2006]; phenylphosphate + H2O -> phenol + phosphate (93.1% activity compared to p-nitrophenyl phosphate) [Gonnety 2006]; phytate + H2O -> ? (20.1% activity compared to p-nitrophenyl phosphate) [Gonnety 2006]; sodium diphosphate + H2O -> sodium phosphate + phosphate (87% activity compared to p-nitrophenyl phosphate) [Gonnety 2006]; uridyl-5'-phosphogalactose + H2O -> uridyl-5'-galactose + phosphate (21% activity compared to p-nitrophenyl phosphate) [Gonnety 2006]; uridyl-5'-phosphogalactose + H2O -> uridyl-5'-galactose + phosphate (25.5% activity compared to p-nitrophenyl phosphate) [Gonnety 2006]
Metals and ions in Arachis hypogaea: Ba2+ (115% activity at 5 mM) [Gonnety 2006]; Ba2+ (223.3% activity at 5 mM) [Gonnety 2006]; Ca2+ (244% activity at 1 mM) [Gonnety 2006]; Cu2+ (190% activity at 5 mM) [Gonnety 2006]; Fe3+ (186% activity at 1 mM) [Gonnety 2006]; K+ (124.9% activity at 1 mM) [Gonnety 2006]; K+ (127.3% activity at 5 mM) [Gonnety 2006]; Mg2+ (143.6% activity at 5 mM) [Gonnety 2006]; Mg2+ (197% activity at 1 mM) [Gonnety 2006]; Na+ (118% activity at 5 mM) [Gonnety 2006]; Na+ (125% activity at 5 mM) [Gonnety 2006]; Sr2+ (131% activity at 5 mM) [Gonnety 2006]; Sr2+ (193% activity at 5 mM) [Gonnety 2006]
Activators (+) in Arachis hypogaea: dithiothreitol (136.55% activity at 0.1% (w/v)) [Gonnety 2006]; not affected by L-cysteine, tetradecyl-trimethyl-ammoniumbromide 0.1% (w/v) and hexadecyl-trimethyl-ammoniumbromide 0.1% (w/v) [Gonnety 2006]; Nonidet P 40 (107.8% activity at 1% (w/v)) [Gonnety 2006]; Nonidet P 40 (146.5% activity at 1% (w/v)) [Gonnety 2006]; Nonidet P 40 (166.7% activity at 1% (w/v)) [Gonnety 2006]; polyoxyethylene-9-lauryl ether (120.4% activity at 1% (w/v)) [Gonnety 2006]; polyoxyethylene-9-lauryl ether (125% activity at 1% (w/v)) [Gonnety 2006]; polyoxyethylene-9-lauryl ether (147.4% activity at 1% (w/v)) [Gonnety 2006]; taurocholic acid (114% activity at 1% (w/v)) [Gonnety 2006]; taurocholic acid (136.3% activity at 1% (w/v)) [Gonnety 2006]; taurocholic acid (168.3% activity at 1% (w/v)) [Gonnety 2006]; Triton X-100 (124.5% activity at 1% (w/v)) [Gonnety 2006]; Triton X-100 (132.5% activity at 1% (w/v)) [Gonnety 2006]; Triton X-100 (169.6% activity at 1% (w/v)) [Gonnety 2006]
Inhibitors (-) in Arachis hypogaea: 5,5'-dithio-2,2' dinitro-dibenzoate (13.26% residual activity at 0.1% (w/v); 39.83% residual activity at 0.1% (w/v); 9.1% residual activity at 0.1% (w/v)) [Gonnety 2006]; Ba2+ (30.3% residual activity at 1 mM; 50.9% residual activity at 1 mM) [Gonnety 2006]; beta-mercaptoethanol (72.72% residual activity at 0.1% (w/v); 75.98% residual activity at 0.1% (w/v); 92.8% residual activity at 0.1% (w/v)) [Gonnety 2006]; Ca2+ (80.2% residual activity at 5 mM; 86.2% residual activity at 5 mM) [Gonnety 2006]; Cu2+ (25.7% residual activity at 5 mM; 30% residual activity at 5 mM; 64.8% residual activity at 1 mM) [Gonnety 2006]; dithiothreitol (64.34% activity at 0.1% (w/v); 98.7% residual activity at 0.1% (w/v)) [Gonnety 2006]; EDTA (40% residual activity at 5 mM; 85% residual activity at 5 mM; 92.2% residual activity at 5 mM) [Gonnety 2006]; Fe3+ (76% residual activity at 5 mM; 85% residual activity at 5 mM) [Gonnety 2006]; hexadecyl-trimethyl-ammoniumbromide (87.8% residual activity at 0.1% (w/v)) [Gonnety 2006]; K+ (92.6% residual activity at 1 mM; 93.4% residual activity at 1 mM) [Gonnety 2006]; L-cysteine (72.72% residual activity at 0.1% (w/v); 85.27% residual activity at 0.1% (w/v)) [Gonnety 2006]; Mg2+ (66.5% residual activity at 5 mM; 90.8% residual activity at 5 mM) [Gonnety 2006]; p-chloromercuribenzoate (62.99% residual activity at 0.1% (w/v); 69.39% residual activity at 0.1% (w/v); 72.81% residual activity at 0.1% (w/v)) [Gonnety 2006]; SDS (10% residual activity at 0.1% (w/v); 22% residual activity at 0.1% (w/v); 3% residual activity at 0.1% (w/v)) [Gonnety 2006]; Sr2+ (45.7% residual activity at 5 mM) [Gonnety 2006]; tetradecyl-trimethyl-ammoniumbromide (50.6% residual activity at 0.1% (w/v)) [Gonnety 2006]; Zn2+ (15% residual activity at 5 mM; 19% residual activity at 5 mM; 3.1% residual activity at 5 mM) [Gonnety 2006]
KM in Arachis hypogaea: 1.21 mM for p-nitrophenyl phosphate [Srivastava 1995]; 0.38 mM for Phenylphosphate (at 37°C in 100 mM sodium acetate buffer (pH 5.0)) [Gonnety 2006]; 0.49 mM for p-nitrophenyl phosphate (at 37°C in 100 mM sodium acetate buffer (pH 5.0)) [Gonnety 2006]; 0.76 mM for p-nitrophenyl phosphate (at 37°C in 100 mM sodium acetate buffer (pH 5.0)) [Gonnety 2006]; 0.79 mM for p-nitrophenyl phosphate (at 37°C in 100 mM sodium acetate buffer (pH 5.0)) [Gonnety 2006]; 1.16 mM for ATP (at 37°C in 100 mM sodium acetate buffer (pH 5.0)) [Gonnety 2006]; 1.31 mM for Phenylphosphate (at 37°C in 100 mM sodium acetate buffer (pH 5.0)) [Gonnety 2006]; 1.48 mM for ADP (at 37°C in 100 mM sodium acetate buffer (pH 5.0)) [Gonnety 2006]; 1.5-2 mM for Phenylphosphate (at 37°C in 100 mM sodium acetate buffer (pH 5.0)) [Gonnety 2006]; 1.77 mM for ATP (at 37°C in 100 mM sodium acetate buffer (pH 5.0)) [Gonnety 2006]; 2.88 mM for ATP (at 37°C in 100 mM sodium acetate buffer (pH 5.0)) [Gonnety 2006]; 4.63 mM for ADP (at 37°C in 100 mM sodium acetate buffer (pH 5.0)) [Gonnety 2006]; 5.71 mM for ADP (at 37°C in 100 mM sodium acetate buffer (pH 5.0)) [Gonnety 2006]
Specific activity in Arachis hypogaea: 2.24 µmol/min/mg [Srivastava 1995]; 0.62 µmol/min/mg (crude cell extract) [Gonnety 2006]; 30.5 µmol/min/mg (isozyme PIIa, after 49.5fold purification) [Gonnety 2006]; 36 µmol/min/mg (isozyme PIIb, after 58.2fold purification) [Gonnety 2006]; 54.7 µmol/min/mg (isozyme PI, after 92fold purification) [Gonnety 2006]
Source tissue in Arachis hypogaea: seedling [Gonnety 2006]
Post-translational modification in Arachis hypogaea: glycoprotein [Srivastava 1995]
Subunits in Arachis hypogaea: x * 46400, SDS-PAGE [Srivastava 1995]; heterodimer (1 * 14000 + 1 * 12000, isozyme PI, gel filtration) [Gonnety 2006]; monomer (1 * 22400, isozyme PIIa, SDS-PAGE) [Gonnety 2006]; monomer (1 * 24000, isozyme PIIb, SDS-PAGE) [Gonnety 2006]
Molecular weight in Arachis hypogaea: 46400 Da (x * 46400, SDS-PAGE) [Srivastava 1995]; 120000 Da (gel filtration) [Srivastava 1995]; 12000 Da (1 * 14000 + 1 * 12000, isozyme PI, gel filtration) [Gonnety 2006]; 14000 Da (1 * 14000 + 1 * 12000, isozyme PI, gel filtration) [Gonnety 2006]; 22400 Da (isozyme PIIa, SDS-PAGE) [Gonnety 2006]; 24000 Da (isozyme PIIb, SDS-PAGE) [Gonnety 2006]; 25300 Da (isozyme PI, SDS-PAGE) [Gonnety 2006]; 26000 Da (isozyme PI, gel filtration) [Gonnety 2006]
pH optimum in Arachis hypogaea: 6 (hydrolysis of p-nitrophenyl phosphate) [Srivastava 1995]; 5 [Gonnety 2006]
Temperature optimum in Arachis hypogaea: 55 °C [Srivastava 1995, Gonnety 2006]
pH stability in Arachis hypogaea: 4.6-5.6 (at 37°C) [Gonnety 2006]; 5-5.6 (at 37°C) [Gonnety 2006]
Thermal stability in Arachis hypogaea: 50 °C (stable) [Srivastava 1995]; 55-80 °C (above 55°C, the activity declines rapidly as the temperature increases, but the enzyme is not completely inactivated even at 80°C) [Gonnety 2006]
Stability in Arachis hypogaea: stable in the presence of Na+ and K+ [Gonnety 2006]
Organic solvents in Arachis hypogaea: Nonidet P 40 (stable in the presence of non-ionic detergents such as Nonidet P 40) [Gonnety 2006]; Triton X-100 (stable in the presence of non-ionic detergents such as Triton X-100) [Gonnety 2006]
Purification in Arachis hypogaea: DEAE-Sepharose CL-6B chromatography, CM-Sepharose CL-6B chromatography, Sephacryl S-200 HR gel filtration, and Phenyl-Sepharose HP column chromatography [Gonnety 2006]
Names used in Arachis hypogaea: acid phosphatase PI (isozyme) [Gonnety 2006]; acid phosphatase PIIa (isozyme, exhibits phytasic activity) [Gonnety 2006]; acid phosphatase PIIb (isozyme) [Gonnety 2006]; orthophosphoric-monoester phosphohydrolase [Gonnety 2006]

References:
[Lau 1987a] Lau, K.H.W.; Farley, J.R.; Baylink, D.J. Bone acid phosphatase is a neutral pH phosphoryl protein phosphatase (1987), Adv. Protein Phosphatases, 4, 165-198.
[Lau 1987b] Lau, K.H.W.; Freeman, T.K.; Baylink, D.J. Purification and characterization of an acid phosphatase that displays phosphotyrosyl-protein phosphatase activity from bovine cortical bone matrix (1987), J. Biol. Chem., 262, 1389-1397.
[Kawabe 1984] Kawabe, H.; Sugiura, Y.; Terauchi, M.; Tanaka, H. Mn(III)-containing acid phosphatase. Properties of Fe(III)-substituted enzyme and function of Mn(III) and Fe(III) in plant and mammalian acid phosphatases (1984), Biochim. Biophys. Acta, 784, 81-89.
[Prus 1983] Prus, K.; Wallin, M. Characterization of acid and alkaline phosphatase activity in preparations of tubulin and microtubule-associated proteins (1983), FEBS Lett., 151, 54-58.
[Lawrence 1981] Lawrence, G.L.; van Etten, R.L. The low-molecular-weight acid phosphatase from bovine liver: isolation, amino acid composition, and chemical modification studies (1981), Arch. Biochem. Biophys., 206, 122-131.
[Sugiura 1981] Sugiura, Y.; Kawabe, H.; Tanaka, H.; Fujimoto, S.; Ohara, A. Purification, enzymatic properties, and active site environment of a novel manganese(III)-containing acid phosphatase (1981), J. Biol. Chem., 256, 10664-10670.
[Sugawara 1981] Sugawara, S.; Inamoto, Y.; Ushijima, M. Resolution and some properties of acid phosphatase isoenzymes bound to the cell wall of potato tubers (1981), Agric. Biol. Chem., 45, 1767-1773.
[Andrews 1976] Andrews, A.T. Bovine milk phosphatase. III. Purification and characterization of the enzyme (1976), Biochim. Biophys. Acta, 434, 345-353.
[Hollander 1971] Hollander, V.P. Acid phosphatases (1971), The Enzymes, 3rd Ed. (Boyer, P. D. , ed. ), 4, 449-498.
[Andrews 1973] Andrews, A.T.; Pallavicini, C. Bovine milk acid phosphatase. I. Some kinetic studies and other properties using a partially purified preparation (1973), Biochim. Biophys. Acta, 321, 197-209.
[Alfani 1982] Alfani, F.; Albanesi, D.; Cantarella, M.; Scardi, V. Effects of temperature and shear on the activity of acid phosphatase in a tubular membrane reactor (1982), Enzyme Microb. Technol., 4, 181-184.
[Chaimovich 1970] Chaimovich, H.; Nome, F. Purification and properties of an acid phosphatase from bovine brain (1970), Arch. Biochem. Biophys., 139, 9-16.
[Heinrikson 1969] Heinrikson, R.L. Purification and characterization of a low molecular weight acid phosphatase from bovine liver (1969), J. Biol. Chem., 244, 299-307.
[Pinkse 1999] Pinkse, M.W.H.; Merkx, M.; Averill, B.A. Fluoride inhibition of bovine spleen purple acid phosphatase: characterization of a ternary enzyme-phosphate-fluoride complex as a model for the active enzyme-substrate-hydroxide complex (1999), Biochemistry, 38, 9926-9936.
[Srivastava 1995] Srivastava, R.; Rajput, Y.S.; Khare, S.K.; Tyagi, R.; Gupta, M.N. Purification and characterization of an acid phosphatase from Arachis hypogaea (1995), Biochem. Mol. Biol. Int., 35, 949-956.
[Vincent 1992] Vincent, J.B.; Crowder, M.W.; Averill, B.A. Multiple binding sites for tetrahedral oxyanion inhibitors of bovine spleen purple acid phosphatase (1992), Biochemistry, 31, 3033-3037.
[Kusudo 2003] Kusudo, T.; Sakaki, T.; Inouye, K. Purification and characterization of purple acid phosphatase PAP1 from dry powder of sweet potato (2003), Biosci. Biotechnol. Biochem., 67, 1609-1611.
[Valizadeh 2004] Valizadeh, M.; Schenk, G.; Nash, K.; Oddie, G.W.; Guddat, L.W.; Hume, D.A.; de Jersey, J.; Burke, T.R.; Hamilton, S. Phosphotyrosyl peptides and analogues as substrates and inhibitors of purple acid phosphatases (2004), Arch. Biochem. Biophys., 424, 154-162.
[Yamato 2004] Yamato, S.; Kawakami, N.; Shimada, K.; Ono, M.; Idei, N.; Itoh, Y.; Tachikawa, E. Sweet potato acid phosphatase immobilized on glutaraldehyde-activated aminopropyl controlled-pore glass: activation, repeated use and enzyme fatigue (2004), Biol. Pharm. Bull., 27, 210-215.
[Waratrujiwong 2006] Waratrujiwong, T.; Krebs, B.; Spener, F.; Visoottiviseth, P. Recombinant purple acid phosphatase isoform 3 from sweet potato is an enzyme with a diiron metal center (2006), FEBS J., 273, 1649-1659.
[Schenk 2005] Schenk, G.; Gahan, L.R.; Carrington, L.E.; Mitic, N.; Valizadeh, M.; Hamilton, S.E.; de Jersey, J.; Guddat, L.W. Phosphate forms an unusual tripodal complex with the Fe-Mn center of sweet potato purple acid phosphatase (2005), Proc. Natl. Acad. Sci. USA, 102, 273-278.
[Gonnety 2006] Gonnety, J.T.; Niamke, S.; Faulet, B.M.; Jean-Parfait, E.; Kouadio, N.; Kouame, L.P. Purification and characterization of three low-molecular-weight acid phosphatases from peanut (Arachis hypogaea) seedlings (2006), Afr. J. Biotechnol., 5, 035-044.
[Aminova 2017] Aminova, G. Determination of acid phosphatase activity in nervous tissue (2017), Neurosci. Behav. Physiol., 47, 1015-1018 .